Organism: Caenorhabditis elegans

Ligands in cell-cell communication lists:
- col-119: listed by Armingol 2022; TGF-B signaling; membrane-bound; Collagen to TGF-B-R; putative based on data
- col-19 (Cuticle collagen 19): listed by Armingol 2022; TGF-B signaling; ecm-component; Collagen to TGF-B-R; putative based on data
- daf-7 (Dauer larva development regulatory growth factor daf-7): listed by Armingol 2022; TGF-B signaling; secreted; BMP to TGF-B-R; literature supported
- dbl-1 (Protein dbl-1): listed by Armingol 2022; TGF-B signaling; secreted; BMP to TGF-B-R; literature supported
- tig-2: listed by Armingol 2022; TGF-B signaling; secreted; BMP to TGF-B-R; literature supported
- tig-3: listed by Armingol 2022; TGF-B signaling; secreted; BMP to TGF-B-R; literature supported

Receptor: daf-4
Protein name: Cell surface receptor daf-4